MNXR189090: succinate:acceptor oxidoreductase

Reaction: Reduced acceptor (MNXM1102419) + fumarate (MNXM737340) = succinate (MNXM25) + Acceptor (MNXM8975)
Not balanced or not checked.
Compounds:
- Reduced acceptor (MNXM1102419; keggC:C00030)
- fumarate (MNXM737340; chebi:29806), C4H2O4, charge -2, SMILES O=C([O-])/C=C/C(=O)[O-]
- succinate (MNXM25; chebi:30031), C4H4O4, charge -2, SMILES O=C([O-])CCC(=O)[O-]
- Acceptor (MNXM8975; keggC:C00028)
EC numbers: 1.3.99.-

The same reaction in each source database:
- KEGG R00412 (succinate:acceptor oxidoreductase): Succinate + Acceptor <=> Fumarate + Reduced acceptor
